Ortholog: basic amino acid/polyamine antiporter, APA family
KEGG ortholog K03294
Symbol: TC.APA

Functional classification:
  KEGG Orthology (KO) > Not Included in Pathway or Brite > Unclassified: signaling and cellular processes > Transport

Genes in model organisms:
  Arabidopsis thaliana (thale cress): CAT9, AAT1
  Bacillus subtilis subsp. subtilis 168: yfnA, ctrA, ykbA
  Oryza sativa japonica (Japanese rice): 136351139, 4330195, 4333545
  Mycobacterium tuberculosis H37Rv: Rv1999c, rocE, Rv3253c
  Pseudomonas aeruginosa PAO1: PA1819

Cross-references:
  COG: COG0531
  TC: 2.A.3.2
